Organism: Homo sapiens
Source: CollecTRI2
Regulator class: candidate transcription cofactor
Content: signed links from curated resources and from text mining of abstracts (ExTRI2); counts in brackets are statements of an increase or a decrease

Activated targets (1):
- PARK7 (Parkinsonism associated deglycase): ExTRI2; PMID 22749035, 15703824

Repressed targets (1):
- AR (androgen receptor): ExTRI2; PMID 12612053

Regulator: EFCAB6 (EF-hand calcium binding domain 6)
